# Formin-binding protein 1-like (gene FNBP1L, UniProt Q5T0N5, HMDBP08388, locus 1p22.1); also called Toca-1, Transducer of Cdc42-dependent actin assembly protein 1

Organism: Homo sapiens
Location: Cell membrane; Cytoplasm; Cytoplasm; Cytoplasm; Peripheral membrane protein; Cytoplasmic vesicle; Cytoplasmic side; cytoskeleton; cell cortex
General function: Involved in lipid binding
Specific function: Required to coordinate membrane tubulation with reorganization of the actin cytoskeleton during endocytosis. May bind to lipids such as phosphatidylinositol 4,5-bisphosphate and phosphatidylserine and promote membrane invagination and the formation of tubules. Also promotes CDC42-induced actin polymerization by activating the WASL/N-WASP-WASPIP/WIP complex, the predominant form of WASL/N-WASP in cells. Actin polymerization may promote the fission of membrane tubules to form endocytic vesicles
Domains: SH3_1 (PF00018), FCH (PF00611)

## Associated metabolites
Guanosine triphosphate; PS(16:0/16:0); PS(18:0/18:1(9Z)); PS(18:0/20:0); PS(18:0/20:4(8Z,11Z,14Z,17Z)); PS(18:0/22:5(7Z,10Z,13Z,16Z,19Z)); PS(18:0/22:6(4Z,7Z,10Z,13Z,16Z,19Z)); PS(14:0/14:0); PS(14:0/14:1(9Z)); PS(14:0/16:0); PS(14:0/16:1(9Z)); PS(14:0/18:0); PS(14:0/18:1(9Z)); PS(14:0/18:2(9Z,12Z)); PS(14:0/18:3(9Z,12Z,15Z)); PS(14:0/20:3(8Z,11Z,14Z)); PS(14:0/20:4(5Z,8Z,11Z,14Z)); PS(14:0/22:6(4Z,7Z,10Z,13Z,16Z,19Z)); PS(14:1(9Z)/14:0); PS(14:1(9Z)/14:1(9Z)); PS(14:1(9Z)/16:0); PS(14:1(9Z)/16:1(9Z)); PS(14:1(9Z)/18:0); PS(14:1(9Z)/18:1(9Z)); PS(14:1(9Z)/18:2(9Z,12Z)); PS(14:1(9Z)/18:3(9Z,12Z,15Z)); PS(14:1(9Z)/20:3(8Z,11Z,14Z)); PS(14:1(9Z)/20:4(5Z,8Z,11Z,14Z)); PS(14:1(9Z)/22:6(4Z,7Z,10Z,13Z,16Z,19Z)); PS(16:0/14:0); PS(16:0/14:1(9Z)); PS(16:0/16:1(9Z)); PS(16:0/18:0); PS(16:0/18:1(9Z)); PS(16:0/18:2(9Z,12Z)); PS(16:0/18:3(9Z,12Z,15Z)); PS(16:0/20:3(8Z,11Z,14Z)); PS(16:0/20:4(5Z,8Z,11Z,14Z)); PS(16:0/22:6(4Z,7Z,10Z,13Z,16Z,19Z)); PS(16:1(9Z)/14:0); PS(16:1(9Z)/14:1(9Z)); PS(16:1(9Z)/16:0); PS(16:1(9Z)/16:1(9Z)); PS(16:1(9Z)/18:0); PS(16:1(9Z)/18:1(9Z)); PS(16:1(9Z)/18:2(9Z,12Z)); PS(16:1(9Z)/18:3(9Z,12Z,15Z)); PS(16:1(9Z)/20:3(8Z,11Z,14Z)); PS(16:1(9Z)/20:4(5Z,8Z,11Z,14Z)); PS(16:1(9Z)/22:6(4Z,7Z,10Z,13Z,16Z,19Z)); PS(18:0/14:0); PS(18:0/14:1(9Z)); PS(18:0/16:0); PS(18:0/16:1(9Z)); PS(18:0/18:0); PS(18:0/18:2(9Z,12Z)); PS(18:0/18:3(9Z,12Z,15Z)); PS(18:0/20:3(8Z,11Z,14Z)); PS(18:0/20:4(5Z,8Z,11Z,14Z)); PS(18:1(9Z)/14:0); PS(18:1(9Z)/14:1(9Z)); PS(18:1(9Z)/16:0); PS(18:1(9Z)/16:1(9Z)); PS(18:1(9Z)/18:0); PS(18:1(9Z)/18:1(9Z)); PS(18:1(9Z)/18:2(9Z,12Z)); PS(18:1(9Z)/18:3(9Z,12Z,15Z)); PS(18:1(9Z)/20:3(8Z,11Z,14Z)); PS(18:1(9Z)/20:4(5Z,8Z,11Z,14Z)); PS(18:1(9Z)/22:6(4Z,7Z,10Z,13Z,16Z,19Z)); PS(18:2(9Z,12Z)/14:0); PS(18:2(9Z,12Z)/14:1(9Z)); PS(18:2(9Z,12Z)/16:0); PS(18:2(9Z,12Z)/16:1(9Z)); PS(18:2(9Z,12Z)/18:0); PS(18:2(9Z,12Z)/18:1(9Z)); PS(18:2(9Z,12Z)/18:2(9Z,12Z)); PS(18:2(9Z,12Z)/18:3(9Z,12Z,15Z)); PS(18:2(9Z,12Z)/20:3(8Z,11Z,14Z)); PS(18:2(9Z,12Z)/20:4(5Z,8Z,11Z,14Z)); PS(18:2(9Z,12Z)/22:6(4Z,7Z,10Z,13Z,16Z,19Z)); PS(18:3(9Z,12Z,15Z)/14:0); PS(18:3(9Z,12Z,15Z)/14:1(9Z)); PS(18:3(9Z,12Z,15Z)/16:0); PS(18:3(9Z,12Z,15Z)/16:1(9Z)); PS(18:3(9Z,12Z,15Z)/18:0); PS(18:3(9Z,12Z,15Z)/18:1(9Z)); PS(18:3(9Z,12Z,15Z)/18:2(9Z,12Z)); PS(18:3(9Z,12Z,15Z)/18:3(9Z,12Z,15Z)); PS(18:3(9Z,12Z,15Z)/20:3(8Z,11Z,14Z)); PS(18:3(9Z,12Z,15Z)/20:4(5Z,8Z,11Z,14Z)); PS(18:3(9Z,12Z,15Z)/22:6(4Z,7Z,10Z,13Z,16Z,19Z)); PS(20:3(8Z,11Z,14Z)/14:0); PS(20:3(8Z,11Z,14Z)/14:1(9Z)); PS(20:3(8Z,11Z,14Z)/16:0); PS(20:3(8Z,11Z,14Z)/16:1(9Z)); PS(20:3(8Z,11Z,14Z)/18:0); PS(20:3(8Z,11Z,14Z)/18:1(9Z)); PS(20:3(8Z,11Z,14Z)/18:2(9Z,12Z)); PS(20:3(8Z,11Z,14Z)/18:3(9Z,12Z,15Z)); PS(20:3(8Z,11Z,14Z)/20:3(8Z,11Z,14Z)); PS(20:3(8Z,11Z,14Z)/20:4(5Z,8Z,11Z,14Z)); PS(20:3(8Z,11Z,14Z)/22:6(4Z,7Z,10Z,13Z,16Z,19Z)); PS(20:4(5Z,8Z,11Z,14Z)/14:0); PS(20:4(5Z,8Z,11Z,14Z)/14:1(9Z)); PS(20:4(5Z,8Z,11Z,14Z)/16:0); PS(20:4(5Z,8Z,11Z,14Z)/16:1(9Z)); PS(20:4(5Z,8Z,11Z,14Z)/18:0); PS(20:4(5Z,8Z,11Z,14Z)/18:1(9Z)); PS(20:4(5Z,8Z,11Z,14Z)/18:2(9Z,12Z)); PS(20:4(5Z,8Z,11Z,14Z)/18:3(9Z,12Z,15Z)); PS(20:4(5Z,8Z,11Z,14Z)/20:3(8Z,11Z,14Z)); PS(20:4(5Z,8Z,11Z,14Z)/20:4(5Z,8Z,11Z,14Z)); PS(20:4(5Z,8Z,11Z,14Z)/22:6(4Z,7Z,10Z,13Z,16Z,19Z)); PS(22:6(4Z,7Z,10Z,13Z,16Z,19Z)/14:0); PS(22:6(4Z,7Z,10Z,13Z,16Z,19Z)/14:1(9Z)); PS(22:6(4Z,7Z,10Z,13Z,16Z,19Z)/16:0); PS(22:6(4Z,7Z,10Z,13Z,16Z,19Z)/16:1(9Z)); PS(22:6(4Z,7Z,10Z,13Z,16Z,19Z)/18:0); PS(22:6(4Z,7Z,10Z,13Z,16Z,19Z)/18:1(9Z)); PS(22:6(4Z,7Z,10Z,13Z,16Z,19Z)/18:2(9Z,12Z)); PS(22:6(4Z,7Z,10Z,13Z,16Z,19Z)/18:3(9Z,12Z,15Z)); PS(22:6(4Z,7Z,10Z,13Z,16Z,19Z)/20:3(8Z,11Z,14Z)); PS(22:6(4Z,7Z,10Z,13Z,16Z,19Z)/20:4(5Z,8Z,11Z,14Z)); PS(22:6(4Z,7Z,10Z,13Z,16Z,19Z)/22:6(4Z,7Z,10Z,13Z,16Z,19Z))

## References
PMID 14702039, PMID 15489334, PMID 16710414, PMID 18669648, PMID 19690332, PMID 19413330, PMID 16326391, PMID 16630611, PMID 15260990, PMID 16418535, PMID 16757518